TGF-beta receptor type-1 (gene TGFBR1, UniProt O46680, BMDBP00502)

Organism: Bos taurus
Type: enzyme
EC: 2.7.11.30
General function: Involved in ATP binding
Specific function: Transmembrane serine/threonine kinase forming with the TGF-beta type II serine/threonine kinase receptor, TGFBR2, the non-promiscuous receptor for the TGF-beta cytokines TGFB1, TGFB2 and TGFB3. Transduces the TGFB1, TGFB2 and TGFB3 signal from the cell surface to the cytoplasm and is thus regulating a plethora of physiological and pathological processes including cell cycle arrest in epithelial and hematopoietic cells, control of mesenchymal cell proliferation and differentiation, wound healing, extracellular matrix production, immunosuppression and carcinogenesis. The formation of the receptor complex composed of 2 TGFBR1 and 2 TGFBR2 molecules symmetrically bound to the cytokine dimer results in the phosphorylation and the activation of TGFBR1 by the constitutively active TGFBR2. Activated TGFBR1 phosphorylates SMAD2 which dissociates from the receptor and interacts with SMAD4. The SMAD2-SMAD4 complex is subsequently translocated to the nucleus where it modulates the transcription of the TGF-beta-regulated genes. This constitutes the canonical SMAD-dependent TGF-beta signaling cascade. Also involved in non-canonical, SMAD-independent TGF-beta signaling pathways. For instance, TGFBR1 induces TRAF6 autoubiquitination which in turn results in MAP3K7 ubiquitination and activation to trigger apoptosis. Also regulates epithelial to mesenchymal transition through a SMAD-independent signaling pathway through PARD6A phosphorylation and activation (By similarity).

Associated metabolites:
Magnesium; Manganese